Protein: Map2k1 (mitogen activated protein kinase kinase 1)
Species: Rattus norvegicus
Database: PhosphoSitePlus regulatory sites
Protein type: EC 2.7.12.2; KINASE; Kinase, protein; Protein kinase, STE; Protein kinase, dual-specificity (non-receptor)
UniProt: Q01986

Modified sites with a known effect (5):
- S218 phosphorylation: VSGQLIDsMANSFVG | domain Pkinase | function: enzymatic activity, induced | PMID 8034665; 8157000
- S222 phosphorylation: LIDSMANsFVGTRSY | domain Pkinase | function: enzymatic activity, induced | PMID 8034665; 8157000
- T286 phosphorylation: VEGDAAEtPPRPRTP | domain Pkinase | function: enzymatic activity, inhibited | PMID 8114697
- T292 phosphorylation: ETPPRPRtPGRPLSS | domain Pkinase | function: enzymatic activity, inhibited | PMID 8114697
- S298 phosphorylation: RTPGRPLsSYGMDSR | domain Pkinase | function: intracellular localization; phosphorylation; enzymatic activity, induced | process: cell cycle regulation; cytoskeletal reorganization; cell adhesion, altered | note: Phosphorylation stimulates autophosphorylation on S217/S222.; activation of MEK1 and ERK1/2 | PMID 12876277; 17314031
